Regulon: NorR2 regulon
Species: Vibrio vulnificus CMCP6
Database: RegPrecise 3
Biological process: Nitrosative stress response
Effector: Nitric oxide
Regulator family: Fis
Regulator locus tag: VV1_2863
Regulog: NorR2 - Vibrionales
Regulator type: Transcription factor
Regulation mode: repressor (activator)
Size: 3 genes in 2 operons
Method: comparative genomics reconstruction; positions are relative to the first gene's start codon

Regulated operons:
Operon norR2
  Sites: CGACGTCAATAGAACATCA at -94 (score 4.8); CGATGTTCAAATGACAACA at -60 (score 5.2)
  norR2 (VV1_2863): anaerobic nitric oxide reductase transcription regulator, Fis family
Operon hcp-hcr
  Sites: TGATGTAAAAAAGACACGG at -187 (score 5); GCGTGTCTTTTTTACATCA at -165 (score 4.8)
  hcp (VV1_2864): Hydroxylamine reductase (EC 1.7.-.-)
  hcr (VV1_2865): NADH oxidoreductase hcr (EC 1.-.-.-)
